Tcra-V3.1 (MGI:MGI:99743)
Organism: Mus musculus
Type: Gene Ontology causal activity model

Annotated activities:
- Tcra-V3.1 acts causally upstream of or within T cell selection [mutant phenotype: PMID 8688082]
Other statements:
- Tcra-V3.1 (located in external side of plasma membrane (part of T cell)) [direct assay: PMID 8688082]